Automatic matches of the figure's words to Homo sapiens gene names (unchecked): IDO2, COCH, WARS1, WARS2, IDO1, TAM, IFNG, AHR, CD80, CD86, CTLA4, NANOG, STAT5B, FOXA1, FOXA2, CTCF

Caption: The biochemical function and regulation of indolamine-2,3-dioxygenase 1 (IDO1). (A) The kynurenine (Kyn) pathway of tryptophan (Trp) catabolism. l-Trp is metabolized in three separate biochemical pathways (indicated by arrows). In the Kyn pathway, IDO1/IDO2 and tryptophan-2,3-dioxygenase (TDO) catalyze the first and rate-limiting step of Trp degradation that gives rise to N-formylkynurenine. N-formylkynurenine is then transformed into l-Kyn and formic acid by kynurenine formamidase. l-Kyn is converted to anthranilic acid by kynureninase or l-hydroxykynurenine by kynurenine hydroxylase. Non-specific hydroxylation of anthranilic acid results in l-hydroxykynurenine. Kynureninase converts l-hydroxykynurenine to 3-hydroxyanthranilic acid that is further metabolized by hydroxyanthranilate dioxygenase to aminocarboxymuconic semialdehyde. The semialdehyde spontaneously forms quinolinic acid that is a precursor of NAD+synthesis, or a decarboxylase enzyme converts it to aminomuconic semialdehyde. Aminomuconic semialdehyde is then converted to picolinic acid or glutaryl-CoA that is metabolized in the tricarbonic acid cycle and terminal oxidation. Metabolites that are highlighted in red have been directly implicated in immunosuppressive mechanisms and cancer development. (B) The structure of the IDO1 gene. IDO1 is located on chromosome 8 [39771328–39786309 forward (+) strand; 14,982 base pairs] comprising 10 exonic region (red bars). The promoter region (green section upstream the transcription start site) contains several transcription factor-binding sites that have been identified by ChIP sequencing. ChIP peaks were collected from the GTRD database of transcription binding sites (). Only normal (non-transformed) cell types were considered. (C) The role of IDO1 in cancer immunoediting. In the first phase of immunoediting (“elimination”), sporadically arising transformed cells are destroyed by the innate and adaptive immune systems. Activated B cells produce tumor reactive antibodies to eradicate most transformed cells. Natural killer (NK) cells and effector T cells release inflammatory cytokines, such as IFN-γ, which activate dendritic cells (DCs) that secrete low levels of IDO1. IDO1 depletes the essential amino acid Trp from the tumor microenvironment that inhibits tumor growth. In the “equilibrium” phase, surviving tumor cells are still controlled by the immune system; however, they rapidly accumulate mutations. When the immune system can no longer block the abnormal and autonomous growth of “edited” cells, the tumor becomes clinically manifested (“escape”). The escape phase is associated with high IDO1 level that is primarily produced by tumor cells and tolerogenic immune cells [e.g., tolerogenic DCs, myeloid-derived suppressor cells (MDSCs), tumor-associated macrophages (TAMs)]. Trp depletion and Kyn accumulation lead to immunosuppression and tolerogenicity by inhibiting effector T cell and NK cell functions and stimulating regulatory T cells. IDO1 also promotes the expansion and activation of MDSCs and induces polarization of macrophages to a tolerogenic phenotype. Increased Kyn levels activate the aryl hydrocarbon receptor (AhR) that switch the activity of DCs from immunogenic to tolerogenic. Elevated CTLA4 expression of regulatory T cells results in further increase of IDO1 secretion by DCs. IDO1-induced expansion and activation of regulatory T cells, tolerogenic DCs, and MDSCs suppress the activity of antitumor effector T cells. Other immunosuppressive agents (e.g., PD-L1/PD-1, CTLA4) also inhibit effector T cell functions. Oncological immunotherapy aims to reverse immunoediting (backward arrow) by inhibiting and activating local immunosuppressive and tumor eradication mechanisms, respectively.
Paper: The Role of Indoleamine-2,3-Dioxygenase in Cancer Development, Diagnostics, and Therapy. Lilla Hornyák, et al. Front Immunol. 2018;9:151. PMC5797779, F1
Pathway figure: Biochemical function and regulation of indolamine-2,3-dioxygenase 1 (IDO1)
